Pathway figure: Pathway projection of metabolite and phytohormone profiles
Paper: Metabolite and Phytohormone Profiling Illustrates Metabolic Reprogramming as an Escape Strategy of Deepwater Rice during Partially Submerged Stress. Atsushi Fukushima, et al. Metabolites. 2020 Feb;10(2):68. PMC7074043, Figure 6

Caption: Pathway projection of metabolite and phytohormone profiles. The log2-transformed fold change (log2FC) is visualized by color: red, increased in NIL-12 plants by PS treatment; blue, decreased by the treatment. PS, growth conditions by partial submergence treatment. Biological replicates, n = 3.
